Reaction: Melanin (MNXM1370163) [side 1] = Melanin (MNXM1370163) [side 2]
Mass and charge balanced. Transport between compartments.
Compounds:
- Melanin (MNXM1370163; chebi:89634), C18H10N2O4, charge 0, SMILES CC1=C2NC=C3C4=C5C(=CNC5=C(C)C(=O)C4=O)C(=C32)C(=O)C1=O

The same reaction in each source database:
- BiGG: Melanin c [model boundary] = Melanin c [cytosol]

Names: Demand for Melanin, Cytosolic

Source identifiers: BiGG DM_melanin_c
MetaNetX MNXR142775
